CD9
Organism: Homo sapiens
Protein name: CD9 antigen

Receptors in cell-cell communication lists:
1. ADAM2 (Disintegrin and metalloproteinase domain-containing protein 2): listed by Baccin 2019 (via LIANA), Cellinker (via LIANA), NicheNet v2, OmniPath ligrecextra; most lists have ligand and receptor the other way round; PMID 10518536, 16189514
2. CD36 (Platelet glycoprotein 4): listed by Cellinker (via LIANA), NicheNet v2
3. CLDN1 (Claudin-1): listed by Cellinker (via LIANA), NicheNet v2
4. KIT (Mast/stem cell growth factor receptor Kit): listed by Cellinker (via LIANA), NicheNet v2
5. L1CAM (Neural cell adhesion molecule L1): listed by Baccin 2019 (via LIANA), connectomeDB2020; most lists have ligand and receptor the other way round; plasma membrane ligand; PMID 8838570
6. IGSF8 (Immunoglobulin superfamily member 8): listed by NicheNet v2